Protein glycosylation in Cryptococcus deneoformans (strain JEC21 / ATCC MYA-565) (Cryptococcus neoformans var. neoformans serotype D)

Class: Protein modification

Member: Dol-P-Man:Man(5)GlcNAc(2)-PP-Dol alpha-1,3-mannosyltransferase, gene ALG3 (CNL04800), UniProt P0CN92, EC 2.4.1.258
  an alpha-D-Man-(1->2)-alpha-D-Man-(1->2)-alpha-D-Man-(1->3)-[alpha-D-Man-(1->6)]-beta-D-Man-(1->4)-beta-D-GlcNAc-(1->4)-alpha-D-GlcNAc-diphospho-di-trans,poly-cis-dolichol + a di-trans,poly-cis-dolichyl beta-D-mannosyl phosphate => an alpha-D-Man-(1->2)-alpha-D-Man-(1->2)-alpha-D-Man-(1->3)-[alpha-D-Man-(1->3)-alpha-D-Man-(1->6)]-beta-D-Man-(1->4)-beta-D-GlcNAc-(1->4)-alpha-D-GlcNAc-diphospho-di-trans,poly-cis-dolichol + a di-trans,poly-cis-dolichyl phosphate + H(+) [RHEA:29527]
  Location: Endoplasmic reticulum membrane; Multi-pass membrane protein
  Function: Dol-P-Man:Man(5)GlcNAc(2)-PP-Dol alpha-1,3-mannosyltransferase that operates in the biosynthetic pathway of dolichol-linked oligosaccharides, the glycan precursors employed in protein asparagine (N)-glycosylation. The assembly of dolichol-linked oligosaccharides begins on the cytosolic side of the endoplasmic reticulum membrane and finishes in its lumen. The sequential addition of sugars to dolichol pyrophosphate produces dolichol-linked oligosaccharides containing fourteen sugars, including two GlcNAcs, nine mannoses and three glucoses. Once assembled, the oligosaccharide is transferred from the lipid to nascent proteins by oligosaccharyltransferases. In the lumen of the endoplasmic reticulum, adds the first dolichyl beta-D-mannosyl phosphate derived mannose in an alpha-1,3 linkage to Man(5)GlcNAc(2)-PP-dolichol to produce Man(6)GlcNAc(2)-PP-dolichol.
  Evidence for the pathway: by similarity
Member: Alpha-1,3-mannosyltransferase CMT1, gene CMT1 (CNG04090), UniProt Q6U1Z4, EC 2.4.1.-
  Cofactors: Mg(2+), Mn(2+), Co(2+)
  Location: Golgi apparatus membrane; Single-pass type II membrane protein
  Function: Responsible for addition of mannose residues in an alpha-1,3 linkage to a polymannosly precursor. May be involved in synthesis of capsule glucuronoxylomannan.
